icosapentaenoate metabolites biosynthesis

Organisms with evidence: Homo sapiens
Source: MetaCyc
The source copy stores no step order; order and directions below are inferred from shared metabolites.

Identifier: PWY-8399
Synonyms: EPA metabolites biosynthesis; eicosapentaenoate metabolites biosynthesis
Pathway class: Fatty Acid and Lipid Biosynthesis
Expected taxonomic range: Eukaryota

Steps:
1. a [glycerolipid]-(5Z,8Z,11Z,14Z,17Z)-icosapentaenoate + H2O => (5Z,8Z,11Z,14Z,17Z)-icosapentaenoate + a glycerolipid + H+ (EC 3.1.1.4; RXN-16139)
   no enzyme is linked to this step in the database
2. (5Z,8Z,11Z,14Z,17Z)-icosapentaenoate + 2 oxygen + a reduced unknown electron carrier => prostaglandin H3 + H2O + an oxidized unknown electron carrier (EC 1.14.99.1; RXN-23480)
   no enzyme is linked to this step in the database
3. prostaglandin H3 + a reduced thioredoxin => prostaglandin F3alpha + an oxidized thioredoxin (EC 1.11.1.20; RXN-23482)
   no enzyme is linked to this step in the database
4. prostaglandin F3alpha + NAD+ => 15-dehydro-prostaglandin F3alpha + NADH + H+ (EC 1.1.1.141; RXN-23483)
   no enzyme is linked to this step in the database
5. 15-dehydro-prostaglandin F3alpha + NADPH + H+ => 15-dehydro-13,14-dihydro-prostaglandin F3alpha + NADP+ (EC 1.3.1.48; RXN-23484)
   no enzyme is linked to this step in the database
6. 15-dehydro-13,14-dihydro-prostaglandin F3alpha + a reduced unknown electron carrier => 13,14-dihydro-prostaglandin F3alpha + an oxidized unknown electron carrier (RXN-23485)
   no enzyme is linked to this step in the database
7. prostaglandin H3 => prostaglandin E3 (EC 5.3.99.3; RXN-23486)
   no enzyme is linked to this step in the database
   follows step 2
8. prostaglandin E3 + NAD+ => 15-dehydro-prostaglandin E3 + NADH + H+ (EC 1.1.1.141; RXN-23487)
   no enzyme is linked to this step in the database
9. 15-dehydro-prostaglandin E3 + NAD(P)H + H+ => 15-dehydro-13,14-dihydro-prostaglandin E3 + NAD(P)+ (EC 1.3.1.48; RXN-23488)
   no enzyme is linked to this step in the database
10. 15-dehydro-13,14-dihydro-prostaglandin E3 + a reduced unknown electron carrier => 13,14-dihydro-prostaglandin E3 + an oxidized unknown electron carrier (RXN-23489)
   no enzyme is linked to this step in the database
11. (5Z,8Z,11Z,14Z,17Z)-icosapentaenoate + oxygen + a reduced unknown electron carrier => (18R)-hydroxyicosapentaenoate + H2O + an oxidized unknown electron carrier (EC 1.14.99.-; RXN66-494)
   enzyme: 18R-hydro(peroxy)-EPE synthase [Homo sapiens], encoded by PTGS2 (P35354); located in membrane, cytoplasm
   follows step 1
12. (18R)-hydroxyicosapentaenoate + oxygen => (5S,18R)-18-hydroxy-5-hydroperoxyicosapentaenoate (EC 1.13.11.34; RXN66-495)
   enzyme: (18R)-hydroxyicosapentaenoate 5-lipoxygenase [Homo sapiens], encoded by ALOX5 (P09917)
13. (5S,18R)-18-hydroxy-5-hydroperoxyicosapentaenoate => (7E,9E,11Z,14Z,18R,16E)-(5S,6S)-5,6-epoxyicosa-15-hydroxy-7,9,11,14,18-pentaenoate + H2O (EC 1.13.11.34; RXN-20582)
   enzyme: (18R)-hydroxyicosapentaenoate 5-lipoxygenase [Homo sapiens], encoded by ALOX5 (P09917)
14. (7E,9E,11Z,14Z,18R,16E)-(5S,6S)-5,6-epoxyicosa-15-hydroxy-7,9,11,14,18-pentaenoate + H2O => resolvin E1 (EC 3.3.2.6; RXN66-496)
   enzyme: resolvin E1 synthase [Homo sapiens], encoded by LTA4H (P09960)
15. prostaglandin H3 => prostaglandin I3 (EC 5.3.99.4; RXN-23490)
   no enzyme is linked to this step in the database
   follows step 2
16. prostaglandin I3 + H2O => delta17-6-oxo-prostaglandin F1alpha (RXN-23491)
   no enzyme is linked to this step in the database
17. prostaglandin H3 => thromboxane A3 (EC 5.3.99.5; RXN-23492)
   no enzyme is linked to this step in the database
   follows step 2
18. thromboxane A3 + H2O => thromboxane B3 (RXN-23493)
   no enzyme is linked to this step in the database
19. (5Z,8Z,11Z,14Z,17Z)-icosapentaenoate + oxygen + a reduced unknown electron carrier => 18-HEPE + H2O + an oxidized unknown electron carrier (RXN-23516; spontaneous)
   follows step 1
20. 18-HEPE + oxygen => resolvin E1 (RXN-23517)
   no enzyme is linked to this step in the database
21. (5Z,8Z,11Z,14Z,17Z)-icosapentaenoate + oxygen => 15(S)-HpEPE (EC 1.13.11.33; RXN-23473)
   no enzyme is linked to this step in the database
   follows step 1
22. 15(S)-HpEPE + 2 glutathione => 15(S)-HEPE + H2O + glutathione disulfide (EC 1.11.1.12; RXN-23474)
   no enzyme is linked to this step in the database
23. (5Z,8Z,11Z,14Z,17Z)-icosapentaenoate + oxygen => 12(S)-HpEPE (EC 1.13.11.31; RXN-23475)
   no enzyme is linked to this step in the database
   follows step 1
24. 12(S)-HpEPE + 2 glutathione => 12(S)-HEPE + H2O + glutathione disulfide (EC 1.11.1.12; RXN-23476)
   no enzyme is linked to this step in the database
25. oxygen + (5Z,8Z,11Z,14Z,17Z)-icosapentaenoate => 5(S)-HpEPE (EC 1.13.11.34; RXN-23478)
   enzyme: 5-lipoxygenase, gene not recorded
   follows step 1
26. 5(S)-HpEPE + 2 glutathione => 5(S)-HEPE + H2O + glutathione disulfide (EC 1.11.1.12; RXN-23477)
   enzyme: phospholipid-hydroperoxide glutathione peroxidase GPX4, gene not recorded
27. prostaglandin H3 => prostaglandin D3 (EC 5.3.99.2; RXN-23481)
   no enzyme is linked to this step in the database
   follows step 2
28. (5Z,8Z,11Z,14Z,17Z)-icosapentaenoate + oxygen + a reduced [NADPH-hemoprotein reductase] => 14(15)-EpETE + H2O + an oxidized [NADPH-hemoprotein reductase] (EC 1.14.14.-; RXN-23494)
   no enzyme is linked to this step in the database
   follows step 1
29. 14(15)-EpETE + H2O => 14,15-diHETE (EC 3.3.2.10; RXN-23495)
   no enzyme is linked to this step in the database
30. (5Z,8Z,11Z,14Z,17Z)-icosapentaenoate + oxygen + a reduced [NADPH-hemoprotein reductase] => 17(18)-EpETE + H2O + an oxidized [NADPH-hemoprotein reductase] (EC 1.14.14.-; RXN-23496)
   no enzyme is linked to this step in the database
   follows step 1
31. 17(18)-EpETE + H2O => 17,18-diHETE (EC 3.3.2.10; RXN-23497)
   no enzyme is linked to this step in the database
32. (5Z,8Z,11Z,14Z,17Z)-icosapentaenoate + oxygen + a reduced unknown electron carrier => 8-HEPE + H2O + an oxidized unknown electron carrier (RXN-23513; spontaneous)
   follows step 1
33. (5Z,8Z,11Z,14Z,17Z)-icosapentaenoate + oxygen + a reduced unknown electron carrier => 11-HEPE + H2O + an oxidized unknown electron carrier (RXN-23514; spontaneous)
   follows step 1
34. (5Z,8Z,11Z,14Z,17Z)-icosapentaenoate + oxygen + a reduced unknown electron carrier => 9-HEPE + H2O + an oxidized unknown electron carrier (RXN-23515; spontaneous)
   follows step 1
35. (5Z,8Z,11Z,14Z,17Z)-icosapentaenoate + oxygen => leukotriene B5 (RXN-23479)
   no enzyme is linked to this step in the database
   follows step 1

Genes (3): PTGS2, ALOX5, LTA4H
